MNXR106452: benzoyl-CoA reductase

Reaction: Reduced acceptor (MNXM1102420) + 2 ATP (MNXM3) + hydroxylamine (MNXM730229) = 2 ADP (MNXM40333) + NH4(+) (MNXM729302) + Acceptor (MNXM8975) + 2 phosphate (MNXM9) + H2O (WATER)
Not balanced or not checked.
Compounds:
- Reduced acceptor (MNXM1102420; sabiorkM:3063)
- ATP (MNXM3; chebi:30616), C10H12N5O13P3, charge -4, SMILES NC1=NC=NC2=C1N=CN2[C@@H]1O[C@H](COP(=O)([O-])OP(=O)([O-])OP(=O)([O-])[O-])[C@@H](O)[C@H]1O
- hydroxylamine (MNXM730229; chebi:15429), H3NO, charge 0, SMILES [H]ON([H])[H]
- ADP (MNXM40333; chebi:456216), C10H12N5O10P2, charge -3, SMILES NC1=NC=NC2=C1N=CN2[C@@H]1O[C@H](COP(=O)([O-])OP(=O)([O-])[O-])[C@@H](O)[C@H]1O
- NH4(+) (MNXM729302; chebi:28938), H4N, charge 1, SMILES [H][N+]([H])([H])[H]
- Acceptor (MNXM8975; keggC:C00028)
- phosphate (MNXM9; chebi:43474), HO4P, charge -2, SMILES [H]OP(=O)([O-])[O-]
- H2O (WATER; mnx:WATER), H2O, charge 0, SMILES [H]O[H]
EC numbers: 1.3.7.8 (benzoyl-CoA reductase)

The same reaction in each source database:
- SABIO-RK 782: 2 ADP + 2 Phosphate + H2O + NH3 + Acceptor = 2 ATP + Hydroxylamine + Reduced acceptor
